MINDY1 (Homo sapiens): relations recorded in Comparative Toxicogenomics Database
Pathway Commons computed the links between genes from records about chemicals. Many just mean that two genes share a chemical or a treatment in the cited papers.

MINDY1 has its expression controlled by PPARA [PMID 19710929]; TGFB1 [PMID 30165855].
MINDY1 is affected by 17beta-estradiol [PMID 30165855]; 4,4'-sulfonyldiphenol [PMID 34186270]; Arsenic [PMID 32525701]; FR900359 [PMID 37730182]; Lactic Acid [PMID 30851411]; N(alpha)-methyl-L-tryptophan [PMID 31054353]; acrylamide [PMID 32763439]; all-trans-retinoic acid [PMID 23724009]; aristolochic acid A [PMID 33212167]; benzo[a]pyrene [PMID 27901495]; bisphenol A [PMID 25047013, 34186270]; bisphenol F [PMID 34186270]; cadmium atom [PMID 23369406]; caffeine [PMID 35688186]; cisplatin [PMID 27392435]; cyclosporin A [PMID 20106945]; formaldehyde [PMID 23649840]; hydrogen peroxide [PMID 20044591]; leflunomide [PMID 28988120]; menadione [PMID 20044591]; methotrexate [PMID 17400583]; paracetamol [PMID 29067470, 33387578]; perfluorononanoic acid [PMID 32588087]; pirinixic acid [PMID 19710929]; sulforaphane [PMID 31838189].
MINDY1 is affected by tris(2-butoxyethyl) phosphate [PMID 29024780]; urethane [PMID 28818685]; valproic acid [PMID 29154799].